An enzyme

[Reaction]
* Preferential cleavage of bonds with hydrophobic residues in P1'

Name of this enzyme: mycolysin
EC 3.4.24.31
Class: Hydrolases > Acting on peptide bonds (peptidases) > Metalloendopeptidases
Also called: pronase component; Streptomyces griseus neutral proteinase; actinase E; SGNPI

[Comment]
* The enzyme has been characterized from the bacteria Streptomyces griseus, Streptomyces naraensis, and Streptomyces cacaoi. Specificity is similar to that of thermolysin, but the enzyme is much more sensitive to inhibition by sulfanylacetyl-Phe-Leu. Little structural similarity to other bacterial metalloendopeptidases. Type example of peptidase family M5.

[Orthologs]
* mycolysin (npr, K20744)

[History]
* EC 3.4.24.31 created 1972 as EC 3.4.24.4, part transferred 1992 to EC 3.4.24.31

[References]
* Morihara K et al. Comparison of the specificities of various neutral proteinases from microorganisms. Arch Biochem Biophys 123:572-88 (1968) PMID:4967801
* Hiramatsu A and Ouchi T. A neutral proteinase from Streptomyces naraensis. 3. An improved purification and some physiochemical properties. J Biochem (Tokyo) 71:767-81 (1972) PMID:5073323
* Blumberg S and Tauber Z. Inhibition of metalloendopeptidases by 2-mercaptoacetyl-dipeptides. Eur J Biochem 136:151-4 (1983) PMID:6413206
* Chang PC et al. Extracellular metalloprotease gene of Streptomyces cacaoi: structure, nucleotide sequence and characterization of the cloned gene product. Gene 88:87-95 (1990) PMID:2341042
